Pathway figure: Proposed mechanism for zinc‐mediated inhibition of interleukin‐1B (IL‐1B) signalling and its role for repression of human T helper type 17 (Th17) responses
Paper: Inhibition of interleukin‐1β‐mediated interleukin‐1 receptor‐associated kinase 4 phosphorylation by zinc leads to repression of memory T helper type 17 response in humans. Hyunju Lee, et al. Immunology. 2015 Dec;146(4):645-656. PMC4693897, Figure 8
Automatic matches of the figure's words to Homo sapiens gene names (unchecked): IL1B, IL1R1, IRAK4, TRAF6, MYD88

Caption: A proposed mechanism for zinc‐mediated inhibition of interleukin‐1β (IL‐1β) signalling and its role for repression of human T helper type 17 (Th17) responses. A schematic figure depicts the effect of IL‐1β derived from activated monocytes on Th17 responses in humans. Upon Toll‐like receptor (TLR) stimulation, monocytes significantly enhance production of IL‐1β, which can bind to functional IL‐1 receptor type I (IL‐1RI) on CD4 T cells, followed by a recruitment of IL‐1 receptor accessory protein (IL1RAcP) to form a signalling complex. Activated IL‐1RI initiates the binding of intracellular adaptor protein, MyD88, to conserved cytosolic regions of the receptor and leads to the recruitment of interleukin‐1 receptor‐associated kinase 4 (IRAK4). Subsequently, another adaptor molecule, tumour‐necrosis‐factor‐receptor‐associated factor 6 (TRAF6), is activated to form a complex with transforming growth factor beta‐activated kinase 1 (TAK1) and in turn activates nuclear factor‐κB (NF‐κB) and mitogen‐activated protein kinase (MAPK). NF‐кB pathway is known to be critical for induction of IL‐17 gene expression. Neither production of IL‐1β by activated monocytes nor the expression of its receptor on CD4+ T cells is altered by zinc treatment. Rather, increased cytoplasmic zinc in T cells suppresses IL‐1β signalling by repression of phosphorylation of IRAK4, so leading to an inhibitory effect on Th17 responses promoted by monocyte‐derived IL‐1β in humans.
